Cyp2d9, cytochrome P450, family 2, subfamily d, polypeptide 9 (Mus musculus)
============================================================

Lipid-related gene in the LIPID MAPS Proteome Database (LMP000382). Gene ID 13105. UniProt P11714.

Synonyms: Cyp2d; P450-2D
Alternate names: cytochrome P450 2D9; CYPIID9; cytochrome P450CA; cytochrome P450, 2d9; cytochrome P450-16-alpha; testosterone 16alpha-hydroxylase; testosterone 16-alpha hydroxylase
Map Location: 15 E1 15 38.6 cM
EC Number: 1.14.14.1
Catalytic Activity: RH + reduced flavoprotein + O(2) = ROH + oxidized flavoprotein + H(2)O.
Cofactor: Name=heme; Xref=ChEBI:CHEBI:30413; Evidence={ECO:0000250};
Function: Cytochromes P450 are a group of heme-thiolate monooxygenases. In liver microsomes, this enzyme is involved in an NADPH-dependent electron transport pathway. It oxidizes a variety of structurally unrelated compounds, including steroids, fatty acids, and xenobiotics.
Induction: P450 can be induced to high levels in liver and other tissues by various foreign compounds, including drugs, pesticides, and carcinogens.
Similarity: Belongs to the cytochrome P450 family. {ECO:0000305}.
Subcellular Location: Endoplasmic reticulum membrane; Peripheral membrane protein. Microsome membrane; Peripheral membrane protein.
KEGG pathways: Serotonergic synapse; Steroid hormone biosynthesis
Reactome pathways: Xenobiotics
GO function: aromatase activity (IEA); heme binding (IEA); iron ion binding (IEA)
GO component: endoplasmic reticulum (IEA); membrane (IEA)
Domains: Cytochrome P450; Cytochrome P450, E-class, group I; Cytochrome P450, E-class, group I, CYP2D-like; Cytochrome P450, conserved site